Scott2024 - Genome-scale metabolic model of Clostridium luticellarii (BioModels MODEL2411260001): genome-scale metabolic model of Clostridium luticellarii

The model has 735 reactions, 716 metabolites and 429 genes. Metabolites by compartment: cytosol 616, extracellular space 100.
The model assigns no subsystems; reactions are grouped by the KEGG pathway of their KEGG reaction, so a group may be only a fragment of its pathway.

Subsystems (reactions, genes):
- Reactions with no subsystem: 206, 116
- Exchange and demand reactions: 102, 0
- Transport reactions: 75, 47
- Purine metabolism: 43, 21
- Pyrimidine metabolism: 36, 24
- Porphyrin and chlorophyll metabolism: 26, 21
- Arginine and proline metabolism: 20, 16
- Phenylalanine, tyrosine and tryptophan biosynthesis: 20, 17
- Fatty acid biosynthesis: 18, 9
- Cysteine and methionine metabolism: 18, 17
- Glycine, serine and threonine metabolism: 18, 26
- Pyruvate metabolism: 16, 18
- Alanine, aspartate and glutamate metabolism: 16, 17
- Carbon fixation pathways in prokaryotes: 13, 14
- Valine, leucine and isoleucine biosynthesis: 13, 13
- Carbon fixation in photosynthetic organisms: 12, 11
- Butanoate metabolism: 11, 9
- Methane metabolism: 11, 16
- One carbon pool by folate: 11, 9
- Glyoxylate and dicarboxylate metabolism: 10, 14
- Pantothenate and CoA biosynthesis: 10, 7
- Histidine metabolism: 10, 11
- Terpenoid backbone biosynthesis: 9, 6
- Amino sugar and nucleotide sugar metabolism: 9, 10
- Nicotinate and nicotinamide metabolism: 8, 7
- Lysine biosynthesis: 8, 11
- Glycolysis / Gluconeogenesis: 8, 8
- Pentose phosphate pathway: 8, 9
- Folate biosynthesis: 7, 7
- Aminoacyl-tRNA biosynthesis: 7, 8
- Peptidoglycan biosynthesis: 6, 8
- Pentose and glucuronate interconversions: 6, 6
- Citrate cycle (TCA cycle): 6, 7
- Propanoate metabolism: 5, 8
- Nitrogen metabolism: 5, 8
- Streptomycin biosynthesis: 5, 5
- Fructose and mannose metabolism: 5, 5
- Valine, leucine and isoleucine degradation: 4, 1
- Lysine degradation: 4, 1
- Sulfur metabolism: 4, 6
- Thiamine metabolism: 4, 4
- Galactose metabolism: 4, 4
- D-Glutamine and D-glutamate metabolism: 4, 4
- beta-Alanine metabolism: 3, 0
- Fatty acid degradation: 3, 0
- Benzoate degradation: 3, 1
- Tryptophan metabolism: 3, 0
- Polyketide sugar unit biosynthesis: 3, 3
- Glycerolipid metabolism: 3, 5
- Glutathione metabolism: 3, 3
- Glucosinolate biosynthesis: 3, 1
- Riboflavin metabolism: 3, 2
- Vitamin B6 metabolism: 2, 1
- C5-Branched dibasic acid metabolism: 2, 2
- Taurine and hypotaurine metabolism: 2, 2
- D-Alanine metabolism: 2, 2
- Glycerophospholipid metabolism: 2, 1
- Starch and sucrose metabolism: 2, 2
- Tropane, piperidine and pyridine alkaloid biosynthesis: 2, 2
- Ascorbate and aldarate metabolism: 2, 2
- Tyrosine metabolism: 2, 2
- Novobiocin biosynthesis: 2, 2
- Phenylalanine metabolism: 2, 2
- Synthesis and degradation of ketone bodies: 1, 0
- Tetracycline biosynthesis: 1, 4
- Aflatoxin biosynthesis: 1, 4
- Aminobenzoate degradation: 1, 0
- Butirosin and neomycin biosynthesis: 1, 1
- Ubiquinone and other terpenoid-quinone biosynthesis: 1, 1
- Isoquinoline alkaloid biosynthesis: 1, 1
- Biosynthesis of unsaturated fatty acids: 1, 1
- Inositol phosphate metabolism: 1, 1
- Benzoxazinoid biosynthesis: 1, 1
- Dioxin degradation: 1, 1
- Xylene degradation: 1, 1
- Cyanoamino acid metabolism: 1, 0

Biomass reaction Clostridium ljungdahlii biomass objective function (iAF1xxx) - WT - with 46.666 GAM estimate: 0.000223 10-Formyltetrahydrofolate [cytosol] + 0.000223 5-Methyltetrahydrofolate [cytosol] + 0.000279 Acetyl-CoA [cytosol] + 0.000223 Adenosylcobalamin [cytosol] + 0.385133 L-Alanine [cytosol] + 0.000223 S-Adenosyl-L-methionine [cytosol] + 0.221767 L-Arginine [cytosol] + 0.180728 L-Asparagine [cytosol] + 0.180728 L-Aspartate [cytosol] + 46.719 ATP [cytosol] + 2e-06 Biotin [cytosol] + 0.005098 Calcium [cytosol] + 0.000223 Chorismate [cytosol] + 0.005098 Chloride [cytosol] + 0.002669 Cardiolipin (tetratetradecanoyl, n-C14:0) [cytosol] + 0.008057 Cardiolipin (tetrahexadecanoyl, n-C16:0) [cytosol] + 0.011798 Cardiolipin (tetrahexadec-9-enoyl, n-C16:1) [cytosol] + 0.000471 Cardiolipin (tetraoctadec-11-enoyl, n-C18:1) [cytosol] + 0.000167 Coenzyme A [cytosol] + 2.5e-05 Co2+ [cytosol] + 0.040484 CTP [cytosol] + 0.000694 Copper [cytosol] + 0.068661 L-Cysteine [cytosol] + 0.029167 DATP [cytosol] + 0.013104 DCTP [cytosol] + 0.013104 DGTP [cytosol] + 0.029167 DTTP [cytosol] + 0.000223 Flavin adenine dinucleotide oxidized [cytosol] + 0.013822 Fe2+ [cytosol] + 0.197302 L-Glutamine [cytosol] + 0.197302 L-Glutamate [cytosol] + 0.459319 Glycine [cytosol] + 0.065225 GTP [cytosol] + 42.656 H2O [cytosol] + 0.071028 L-Histidine [cytosol] + 0.217821 L-Isoleucine [cytosol] + 0.191179 Potassium [cytosol] + 0.337781 L-Leucine [cytosol] + 0.257282 L-Lysine [cytosol] + 3.1e-05 Malonyl CoA [cytosol] + 0.115224 L-Methionine [cytosol] + 0.008496 Magnesium [cytosol] + 0.000223 5,10-Methylenetetrahydrofolate [cytosol] + 0.000677 Manganese [cytosol] + 7e-06 Molybdate [cytosol] + 0.006457 Two linked disacharide tetrapeptide murein units (uncrosslinked, middle of chain) [extracellular space] + 0.006538 Two disacharide linked murein units, tetrapeptide corsslinked tetrapeptide (A2pm->D-ala) (middle of chain) [extracellular space] + 0.000807 Three disacharide linked murein units (tetrapeptide crosslinked tetrapeptide (A2pm->D-ala) & tetrapeptide corsslinked tetrapeptide (A2pm->D-ala)) (middle of chain) [extracellular space] + 0.001787 Nicotinamide adenine dinucleotide [cytosol] + 4.5e-05 Nicotinamide adenine dinucleotide - reduced [cytosol] + 0.000112 Nicotinamide adenine dinucleotide phosphate [cytosol] + 0.000335 Nicotinamide adenine dinucleotide phosphate - reduced [cytosol] + 0.012745 Ammonium [cytosol] + 0.000316 Nickel [cytosol] + 0.040045 Phosphatidylethanolamine (ditetradecanoyl, n-C14:0) [cytosol] + 0.120861 Phosphatidylethanolamine (dihexadecanoyl, n-C16:0) [cytosol] + 0.176979 Phosphatidylethanolamine (dihexadec-9enoyl, n-C16:1) [cytosol] + 0.00707 Phosphatidylethanolamine (dioctadec-11-enoyl, n-C18:1) [cytosol] + 0.00961 Phosphatidylglycerol (ditetradecanoyl, n-C14:0) [cytosol] + 0.029005 Phosphatidylglycerol (dihexadecanoyl, n-C16:0) [cytosol] + 0.042474 Phosphatidylglycerol (dihexadec-9-enoyl, n-C16:1) [cytosol] + 0.001696 Phosphatidylglycerol (dioctadec-11-enoyl, n-C18:1) [cytosol] + 0.1389 L-Phenylalanine [cytosol] + 0.165733 L-Proline [cytosol] + 0.000223 Pyridoxal 5'-phosphate [cytosol] + 0.000223 Riboflavin [cytosol] + 0.161787 L-Serine [cytosol] + 0.004248 Sulfate [cytosol] + 0.015433 Glycerol teichoic acid (n=25), unlinked, D-ala (specific CL) [cytosol] + 0.000223 5,6,7,8-Tetrahydrofolate [cytosol] + 0.000223 Thiamine diphosphate [cytosol] + 0.190199 L-Threonine [cytosol] + 0.042617 L-Tryptophan [cytosol] + 0.103386 L-Tyrosine [cytosol] + 5.5e-05 Undecaprenyl diphosphate [cytosol] + 0.043698 UTP [cytosol] + 0.317261 L-Valine [cytosol] + 0.000333 Zinc [cytosol] => 46.666 ADP [cytosol] + 46.666 H+ [cytosol] + 46.6618 Phosphate [cytosol] + 0.286968 Diphosphate [cytosol]